# invasin C
KEGG ortholog K13286
Symbol: sipC, ipaC, bipC

Pathways:
Bacterial invasion of epithelial cells (map05100)
Shigellosis (map05131)
Salmonella infection (map05132)

Networks:
Shigella (nt06182)
Shigella IpaC to Actin signaling pathway (N01079)
Shigella IpaB/C/D to ITGA/B-TALIN/VINCULIN signaling pathway (N01081)

Functional classification:
KEGG Orthology (KO) > Brite Hierarchies > Protein families: signaling and cellular processes > Cytoskeleton proteins
Cytoskeleton proteins > Prokaryotic cytoskeleton proteins > Actin homologs > Actin-binding proteins

References:
Lilic M and Stebbins CE. Re-structuring the host cell: up close with Salmonella's molecular machinery. Microbes Infect 6:1205-11 (2004) doi:10.1016/j.micinf.2004.08.001
Blocker A et al. The tripartite type III secreton of Shigella flexneri inserts IpaB and IpaC into host membranes. J Cell Biol 147:683-93 (1999) doi:10.1083/jcb.147.3.683
